PGAM5
Organism: Homo sapiens
Modification: dephosphorylation
Protein name: Serine/threonine-protein phosphatase PGAM5, mitochondrial

Substrates and sites (the sources may list a subunit or partner of the modifying enzyme):
1. MAP3K5: Thr838 [SIGNOR; PMID 19590015]
2. ME1: Ser336 [SIGNOR; PMID 31735643]